Drug: Cingestol (USAN/INN)
KEGG drug D03509

## Properties
  Formula: C20H28O
  Exact mass: 284.2140
  Mol weight: 284.43

## Efficacy
  Contraceptive

## Comment
  Progestin

## Cross-references
  CAS: 16915-71-2
  PubChem: 17397643
  LigandBox: D03509
  NIKKAJI: J9.057C
